# N-acyl-L-homoserine-lactone amidohydrolase
KEGG reaction R09646

Equation:
N-Acyl-L-homoserine lactone + H2O <=> L-Homoserine lactone + Carboxylate

Compounds:
- H2O (C00001, H2O)
- Carboxylate (C00060, CO2R)
- N-Acyl-L-homoserine lactone (C18049, C5H6NO3R)
- L-Homoserine lactone (C19777, C4H7NO2)

Substrate-product pairs:
- N-Acyl-L-homoserine lactone / L-Homoserine lactone (RC00166)
- Carboxylate / N-Acyl-L-homoserine lactone (RC00328)

Enzymes:
- acyl-homoserine-lactone acylase (EC 3.5.1.97)

Cross-references:
- RHEA: 18940
